DGCR8 (Homo sapiens): relations recorded in Comparative Toxicogenomics Database
This database curates links between chemicals and genes. Its gene-to-gene pairs are inferred by rule, often only because both genes are linked to the same chemical, so the cited papers may not show a direct effect.

DGCR8 controls production of Sulfates.
DGCR8 has its expression controlled by PPARA [PMID 19710929].
DGCR8 has its state changed by ATP7B [PMID 19888908, 21454614]; CPOX [PMID 11248690, 21454614]; HMOX1 [PMID 16959961, 18178725, 21454614]; OGA; SLC46A1 [PMID 17156779, 21454614].
DGCR8 is affected by (-)-demecolcine [PMID 23649840]; 2-methylcholine [PMID 21179406]; Aflatoxin B2 alpha [PMID 30157460]; Arsenic Trioxide [PMID 22521957]; CGP 52608 [PMID 28238834]; FR900359 [PMID 37730182]; HEME; N(alpha)-methyl-L-tryptophan [PMID 31054353]; Selenium [PMID 19244175]; T-2 toxin [PMID 34581912]; Vincristine [PMID 23649840]; Vitamin E [PMID 19244175]; acrolein [PMID 32699268, 32845096]; alpha-pinene [PMID 32699268]; caffeine [PMID 35688186]; cannabidiol [PMID 33244087]; cobalt dichloride [PMID 19376846]; dexamethasone [PMID 32234517]; diazinon [PMID 22964155]; dicrotophos [PMID 28302478]; enzyme inhibitor [PMID 23301498]; gallic acid [PMID 34408198]; irinotecan [PMID 18927307]; iron dichloride [PMID 35984750]; leflunomide [PMID 28988120].
DGCR8 is affected by mifepristone [PMID 32234517]; niclosamide [PMID 36318118]; ozone [PMID 32699268, 32845096]; pirinixic acid [PMID 19710929]; polychlorobiphenyl [PMID 21334430]; quercetin [PMID 21632981]; rotenone [PMID 29955902]; silicon dioxide [PMID 25895662]; sulforaphane [PMID 31838189]; valproic acid [PMID 25979313]; volatile organic compound [PMID 32699268].
DGCR8 is in a complex with NR3C1; RORA.